Organism: Cupriavidus pinatubonensis (strain JMP 134 / LMG 1197) (Cupriavidus necator (strain JMP 134))

Member: 3-demethoxyubiquinol 3-hydroxylase, gene coq7 (Reut_A2989), UniProt Q46WY4, EC 1.14.99.60
  a 5-methoxy-2-methyl-3-(all-trans-polyprenyl)benzene-1,4-diol + AH2 + O2 = a 3-demethylubiquinol + A + H2O [RHEA:50908]
  Cofactors: Fe cation
  Location: Cell membrane; Peripheral membrane protein
  Function: Catalyzes the hydroxylation of 2-nonaprenyl-3-methyl-6-methoxy-1,4-benzoquinol during ubiquinone biosynthesis.
  Evidence for the pathway: by sequence model
Member: 4-hydroxybenzoate octaprenyltransferase, gene ubiA (Reut_A2803), UniProt Q46XG9, EC 2.5.1.39
  all-trans-octaprenyl diphosphate + 4-hydroxybenzoate = 4-hydroxy-3-(all-trans-octaprenyl)benzoate + diphosphate [RHEA:27782]
  Cofactors: Mg(2+)
  Location: Cell inner membrane; Multi-pass membrane protein
  Evidence for the pathway: by sequence model
Member: Probable chorismate pyruvate-lyase, gene ubiC (Reut_A2859), UniProt Q46XB3, EC 4.1.3.40
  chorismate = 4-hydroxybenzoate + pyruvate [RHEA:16505]
  Location: Cytoplasm
  Function: Removes the pyruvyl group from chorismate, with concomitant aromatization of the ring, to provide 4-hydroxybenzoate (4HB) for the ubiquinone pathway.
  Evidence for the pathway: by sequence model
Member: 3-octaprenyl-4-hydroxybenzoate carboxy-lyase, gene ubiD (Reut_A0765), UniProt Q474N8, EC 4.1.1.98
  a 4-hydroxy-3-(all-trans-polyprenyl)benzoate + H(+) = a 2-(all-trans-polyprenyl)phenol + CO2 [RHEA:41680]
  Cofactors: prenylated FMN, Mn(2+)
  Location: Cell membrane; Peripheral membrane protein
  Evidence for the pathway: by sequence model
Member: Ubiquinone/menaquinone biosynthesis C-methyltransferase UbiE, gene ubiE (Reut_A0431), UniProt Q475X0, EC 2.1.1.163, 2.1.1.201
  a 2-demethylmenaquinol + S-adenosyl-L-methionine = a menaquinol + S-adenosyl-L-homocysteine + H(+) [RHEA:42640]
  a 2-methoxy-6-(all-trans-polyprenyl)benzene-1,4-diol + S-adenosyl-L-methionine = a 5-methoxy-2-methyl-3-(all-trans-polyprenyl)benzene-1,4-diol + S-adenosyl-L-homocysteine + H(+) [RHEA:28286]
  Evidence for the pathway: by sequence model
Member: Ubiquinone biosynthesis O-methyltransferase, gene ubiG (Reut_A2580), UniProt Q46Y42, EC 2.1.1.222, 2.1.1.64
  a 3-demethylubiquinol + S-adenosyl-L-methionine = a ubiquinol + S-adenosyl-L-homocysteine + H(+) [RHEA:44380]
  a 3-(all-trans-polyprenyl)benzene-1,2-diol + S-adenosyl-L-methionine = a 2-methoxy-6-(all-trans-polyprenyl)phenol + S-adenosyl-L-homocysteine + H(+) [RHEA:31411]
  Evidence for the pathway: by sequence model

Pathway: ubiquinone biosynthesis (cofactor biosynthesis) in Cupriavidus pinatubonensis (strain JMP 134 / LMG 1197) (Cupriavidus necator (strain JMP 134)).
